Organism: Vibrio cholerae serotype O1 (strain ATCC 39541 / Classical Ogawa 395 / O395)

Sub-pathway: S-adenosyl-L-methionine from L-methionine
Step 1 of 1: S-adenosylmethionine synthase, gene metK (VC0395_A0024), UniProt A5F9H4, EC 2.5.1.6
  L-methionine + ATP + H2O = S-adenosyl-L-methionine + phosphate + diphosphate [RHEA:21080]
  Cofactors: Mg(2+), K(+)
  Location: Cytoplasm
  Function: Catalyzes the formation of S-adenosylmethionine (AdoMet) from methionine and ATP. The overall synthetic reaction is composed of two sequential steps, AdoMet formation and the subsequent tripolyphosphate hydrolysis which occurs prior to release of AdoMet from the enzyme.
  Evidence for the pathway: by sequence model

Pathway: S-adenosyl-L-methionine biosynthesis (amino-acid biosynthesis) in Vibrio cholerae serotype O1 (strain ATCC 39541 / Classical Ogawa 395 / O395).
